Betamethasone phosphate Predicted Metabolism Pathway (PW176244)

Organism: Homo sapiens
Category: Metabolic

Description:
Metabolites of Betamethasone phosphate are predicted with biotransformer.

Proteins:
Cytochrome P450 3A4 (CYP3A4, P08684)

Compounds and other labels in the diagram:
Liver; Phosphate

References:
PMID 35536252